4,4'-dihydroxybiphenyl
organism not stated, Comparative Toxicogenomics Database, MeSH C027439

4,4'-dihydroxybiphenyl results in decreased activity of protein:
- RHEB (PMID 24266771)

Effects on cell and tissue processes:
- 4,4'-dihydroxybiphenyl results in increased cell death (PMID 24266771)
